Reaction: H2O + N-Benzoyl-L-arginine-4-nitroanilide <-> 4-Nitroaniline + N-Benzoyl-L-arginine (SABIO-RK)

Bos taurus: thrombin (EC 3.4.21.5), F2 (P00735). Source: Purification and characterization of a coagulant enzyme, okinaxobin II, from Trimeresurus okinavensis (himehabu snake) venom which release fibrinopeptides A and B (PMID 7725319).
  H2O + N-Benzoyl-L-arginine-4-nitroanilide => N-Benzoyl-L-arginine + 4-Nitroaniline; pH 8; Km(N-Benzoyl-L-arginine-4-nitroanilide) 0.000127 M, kcat/Km(N-Benzoyl-L-arginine-4-nitroanilide) 300 M^-1 s^-1, kcat 0.04 s^-1
Carica papaya: papain (EC 3.4.22.2), P00784. Source: Tanshinones as selective and slow-binding inhibitors for SARS-CoV cysteine proteases (PMID 22884354).
  N-Benzoyl-L-arginine-4-nitroanilide + H2O => 4-Nitroaniline + N-Benzoyl-L-arginine; inhibited by Tanshinone IIA
  H2O + N-Benzoyl-L-arginine-4-nitroanilide => 4-Nitroaniline + N-Benzoyl-L-arginine; inhibited by Cryptotanshinone
  H2O + N-Benzoyl-L-arginine-4-nitroanilide => N-Benzoyl-L-arginine + 4-Nitroaniline; inhibited by Rosmariquinone
Crotalus durissus cumanensis: Serine endopeptidases (EC 3.4.21), P0DKX2. Source: Biochemical and biological characterization of two serine proteinases from Colombian Crotalus durissus cumanensis snake venom (PMID 23178323).
  N-Benzoyl-L-arginine-4-nitroanilide + H2O => 4-Nitroaniline + N-Benzoyl-L-arginine; tissue venom; rate law Michaelis-Menten; pH 8, 37 °C; Vmax 6.333e-13 ± 5e-14 mol/s, concentration(unknown compound) 0.038 mg/ml, kcat/Km(N-Benzoyl-L-arginine-4-nitroanilide) 8824 M^-1 s^-1, Km(N-Benzoyl-L-arginine-4-nitroanilide) 3.4e-05 ± 1.7e-05 M, concentration(N-Benzoyl-L-arginine-4-nitroanilide) 0 to 0.002 M, kcat 0.3 s^-1
Crotalus durissus cumanensis: Serine endopeptidases (EC 3.4.21), P0DKX3. Source: Biochemical and biological characterization of two serine proteinases from Colombian Crotalus durissus cumanensis snake venom (PMID 23178323).
  H2O + N-Benzoyl-L-arginine-4-nitroanilide => N-Benzoyl-L-arginine + 4-Nitroaniline; tissue venom; rate law Michaelis-Menten; pH 8, 37 °C; kcat/Km(N-Benzoyl-L-arginine-4-nitroanilide) 1.264e+04 M^-1 s^-1, concentration(N-Benzoyl-L-arginine-4-nitroanilide) 0 to 0.002 M, Km(N-Benzoyl-L-arginine-4-nitroanilide) 0.000145 ± 2.3e-05 M, concentration(unknown compound) 0.038 mg/ml, Vmax 4.45e-12 ± 1.833e-13 mol/s, kcat 1.77 s^-1
Rattus norvegicus: Serine endopeptidases (EC 3.4.21), Masp1 (Q8CHN8). Source: Two mechanisms for mannose-binding protein modulation of the activity of its associated serine proteases (PMID 15060079).
  N-Benzoyl-L-arginine-4-nitroanilide + H2O => N-Benzoyl-L-arginine + 4-Nitroaniline; tissue liver; concentration(N-Benzoyl-L-arginine-4-nitroanilide) 0.00025 to 0.01 M, kcat 4.3 ± 0.4 s^-1, Km(N-Benzoyl-L-arginine-4-nitroanilide) 0.0089 ± 0.0015 M, concentration(Enzyme) 2.4e-08 M
Trimeresurus okinavensis: Serine endopeptidases (EC 3.4.21), P0C578. Source: Purification and characterization of a coagulant enzyme, okinaxobin II, from Trimeresurus okinavensis (himehabu snake) venom which release fibrinopeptides A and B (PMID 7725319).
  N-Benzoyl-L-arginine-4-nitroanilide + H2O => N-Benzoyl-L-arginine + 4-Nitroaniline; tissue venom; pH 8; kcat 0.02 s^-1, kcat/Km(N-Benzoyl-L-arginine-4-nitroanilide) 300 M^-1 s^-1, Km(N-Benzoyl-L-arginine-4-nitroanilide) 6.7e-05 M
Trimeresurus okinavensis: Serine endopeptidases (EC 3.4.21), P20005. Source: Purification and characterization of a coagulant enzyme, okinaxobin II, from Trimeresurus okinavensis (himehabu snake) venom which release fibrinopeptides A and B (PMID 7725319).
  H2O + N-Benzoyl-L-arginine-4-nitroanilide => 4-Nitroaniline + N-Benzoyl-L-arginine; tissue venom; pH 8; Km(N-Benzoyl-L-arginine-4-nitroanilide) 4e-05 M, kcat/Km(N-Benzoyl-L-arginine-4-nitroanilide) 1000 M^-1 s^-1, kcat 0.04 s^-1